Folate metabolism and its contributions to physiological processes
Gene-Environment Interactions, Folate Metabolism and the Embryonic Nervous System. M. Elizabeth Ross. Wiley Interdiscip Rev Syst Biol Med. ;2(4):471-480. PMC2981143, F1

Folate metabolism and its contributions to physiological processes. One carbon metabolism in the cytoplasm is depicted. Colors: Blue=enzymes catalyzing folate metabolic steps; Red=important products of the pathway; Magenta=physiological processes which pathway products support. THF=tetrahydrofolate; DHF=dihydrofolate; dUMP=deoxyuridine-monophosphate; Ado-Met=S-adenosylmethionine; Ado-Hcy=S-adenosylhomocysteine; BH4=tetrahydrobiopterin; qBH2=quinonoid dihydrobiopterin; PtdMME=phosphatidylethanolamine (monomethyl); PtdDME=phosphatidylethanolamine (dimethyl); PEMT=phosphatidylethanolamine methyltransferase. FTHFS=10-formyltetrahydrofolate synthase; MTHFC=methyltetrahydrofolate cyclohydrolase; MTHFD=methyltetrahydrofolate dehydrogenase; MTHFR=methyltetrahydrofolate reductase; MS=methionine synthase; cSHMT=cytoplasmic serine hydroxymethyltransferase; DHFR=dihydrofolate reductase; TS=thymidylate synthase

Possible Homo sapiens genes, matched automatically to the figure's text: MTHFR, HLA-DRB1, DHFR, PEMT
Possible Mus musculus genes, matched automatically to the figure's text: Mthfr, Dhfr, Pemt
